Relations of Homo sapiens MDM1 in Comparative Toxicogenomics Database, through Pathway Commons
Pathway Commons computed the links between genes from records about chemicals. Many just mean that two genes share a chemical or a treatment in the cited papers.

MDM1 has its expression controlled by INS [PMID 28628672].
MDM1 is affected by 3-isobutyl-1-methyl-7H-xanthine [PMID 28628672]; 4,4'-sulfonyldiphenol [PMID 31601247]; Copper [PMID 20971185]; Resveratrol [PMID 23557933]; Selenium [PMID 19244175]; Vitamin E [PMID 19244175]; acrylamide [PMID 32763439]; all-trans-retinoic acid [PMID 15498508]; aristolochic acid A [PMID 33212167]; azathioprine [PMID 22623647]; bis(2-ethylhexyl) phthalate [PMID 31163220]; bisphenol A [PMID 21786754, 22574217, 28628672, 31601247]; butanal [PMID 26079696]; calcitriol [PMID 16002434]; cisplatin [PMID 27594783]; copper(II) sulfate [PMID 19549813]; cyclosporin A [PMID 20106945, 25562108]; dexamethasone [PMID 28628672]; dicrotophos [PMID 28302478]; doxorubicin [PMID 29803840]; ethyl methanesulfonate [PMID 23649840]; folic acid [PMID 21867686]; formaldehyde [PMID 23649840]; fulvestrant [PMID 31601247]; gold molecular entity [PMID 34973136].
MDM1 is affected by indometacin [PMID 28628672]; methyl methanesulfonate [PMID 23649840]; methylmercury chloride [PMID 28001369]; pentanal [PMID 26079696]; progesterone [PMID 18070364]; quercetin [PMID 21632981]; silicon dioxide [PMID 25351596]; sunitinib [PMID 31533062]; tamibarotene [PMID 15498508]; testosterone [PMID 33359661]; trichostatin A [PMID 24935251]; valproic acid [PMID 23179753, 29154799].